Category: 3D-structure (part 3 of 3)
Organism: Homo sapiens
Source: UniProt keyword, keyword

Members (8599):
1. PPFIA1, PPFIA2, PPFIBP2, PPHLN1, PPIA, PPIB, PPIC, PPIE, PPIF, PPIG, PPIH, PPIL1, PPIL2, PPIL3, PPIL4, PPIL6, PPIP5K2, PPL, PPM1A, PPM1B, PPM1D, PPM1H, PPM1K, PPME1, PPOX, PPP1CA, PPP1CC, PPP1R10, PPP1R11, PPP1R12A, PPP1R13B, PPP1R13L, PPP1R15A, PPP1R15B, PPP1R21, PPP1R3A, PPP1R3B, PPP1R3C, PPP1R7, PPP1R8, PPP1R9A, PPP2CA, PPP2R1A, PPP2R2A, PPP2R3A, PPP2R3B, PPP2R5A, PPP2R5C, PPP2R5D, PPP2R5E
2. PPP3CA, PPP3CB, PPP3CC, PPP3R1, PPP4R3A, PPP5C, PPT1, PPT2, PPWD1, PPY, PQBP1, PRAG1, PRC1, PRCP, PRDM1, PRDM10, PRDM11, PRDM12, PRDM16, PRDM2, PRDM4, PRDM5, PRDM9, PRDX1, PRDX2, PRDX3, PRDX4, PRDX5, PRDX6, PREB, PRELID1, PRELID3A, PRELID3B, PREP, PREPL, PREX1, PREX2, PRG2, PRIM1, PRIM2, PRIMPOL, PRKAA1, PRKAA2, PRKAB1, PRKAB2, PRKACA, PRKAG1, PRKAR1A, PRKAR1B, PRKAR2A
3. PRKCA, PRKCB, PRKCD, PRKCE, PRKCG, PRKCH, PRKCI, PRKCQ, PRKCSH, PRKD2, PRKD3, PRKDC, PRKG1, PRKG2, PRKN, PRKRA, PRKRIP1, PRL, PRLH, PRLHR, PRLR, PRMT1, PRMT2, PRMT3, PRMT5, PRMT6, PRMT8, PRMT9, PRND, PRNP, PROC, PROCR, PRORP, PROS1, PROX1, PROZ, PRP4K, PRPF18, PRPF19, PRPF3, PRPF31, PRPF38A, PRPF4, PRPF40A, PRPF6, PRPF8, PRPH2, PRPS1, PRPS2, PRPSAP1
4. PRPSAP2, PRRG2, PRSS1, PRSS3, PRSS57, PRSS8, PRTFDC1, PRTN3, PRX, PSAP, PSAT1, PSEN1, PSEN2, PSENEN, PSIP1, PSMA1, PSMA2, PSMA3, PSMA4, PSMA5, PSMA6, PSMA7, PSMB1, PSMB10, PSMB2, PSMB3, PSMB4, PSMB5, PSMB6, PSMB7, PSMB8, PSMB9, PSMC1, PSMC2, PSMC3, PSMC4, PSMC5, PSMC6, PSMD1, PSMD10, PSMD11, PSMD12, PSMD13, PSMD14, PSMD2, PSMD3, PSMD4, PSMD6, PSMD7, PSMD8
5. PSME1, PSME2, PSME3, PSME3IP1, PSME4, PSMF1, PSMG1, PSMG2, PSMG3, PSMG4, PSPC1, PSPH, PSTPIP1, PTAFR, PTAR1, PTBP1, PTBP2, PTCD3, PTCH1, PTCRA, PTDSS1, PTEN, PTGDR2, PTGDS, PTGER2, PTGER3, PTGER4, PTGES, PTGES3, PTGFR, PTGIR, PTGIS, PTGR1, PTGR2, PTGR3, PTGS1, PTGS2, PTH, PTH1R, PTH2, PTH2R, PTHLH, PTK2, PTK2B, PTK6, PTK7, PTMA, PTN, PTP4A1, PTP4A2
6. PTP4A3, PTPA, PTPN1, PTPN11, PTPN12, PTPN13, PTPN14, PTPN18, PTPN2, PTPN21, PTPN22, PTPN23, PTPN3, PTPN4, PTPN5, PTPN6, PTPN7, PTPN9, PTPRA, PTPRB, PTPRC, PTPRD, PTPRE, PTPRF, PTPRG, PTPRH, PTPRJ, PTPRK, PTPRM, PTPRN, PTPRN2, PTPRO, PTPRQ, PTPRR, PTPRS, PTPRT, PTPRU, PTPRZ1, PTRH2, PTS, PTTG1, PTX3, PUDP, PUF60, PUM1, PUM2, PUM3, PURA, PUS1, PUS10
7. PUS3, PUS7, PVALB, PVR, PVRIG, PWP2, PWWP2B, PWWP3A, PXN, PXT1, PYCARD, PYCR1, PYCR2, PYDC1, PYGB, PYGL, PYGM, PYGO1, PYGO2, PYROXD1, PYY, QARS1, QDPR, QKI, QNG1, QPCT, QPCTL, QPRT, QRFP, QRFPR, QSOX1, QTRT1, QTRT2, R3HDM2, RAB10, RAB11A, RAB11B, RAB11FIP1, RAB11FIP2, RAB11FIP3, RAB12, RAB14, RAB18, RAB1A, RAB1B, RAB21, RAB23, RAB25, RAB26, RAB27A
8. RAB27B, RAB28, RAB29, RAB2A, RAB2B, RAB30, RAB31, RAB32, RAB33B, RAB35, RAB38, RAB39B, RAB3B, RAB3C, RAB3D, RAB3GAP1, RAB3GAP2, RAB3IL1, RAB3IP, RAB43, RAB4A, RAB4B, RAB5A, RAB5B, RAB5C, RAB6A, RAB6B, RAB7A, RAB8A, RAB9A, RAB9B, RABEP1, RABGAP1, RABGAP1L, RABGEF1, RABGGTB, RABIF, RAC1, RAC2, RAC3, RACGAP1, RACK1, RAD1, RAD17, RAD18, RAD21, RAD23A, RAD23B, RAD50, RAD51
9. RAD51B, RAD51C, RAD51D, RAD52, RAD9A, RADIL, RADX, RAE1, RAET1L, RAF1, RAG2, RAI2, RALA, RALB, RALBP1, RALGDS, RALGPS1, RALY, RAMAC, RAMP1, RAMP2, RAMP3, RAN, RANBP1, RANBP2, RANBP3, RANBP9, RANGAP1, RANGRF, RAP1A, RAP1B, RAP1GAP, RAP1GDS1, RAP2A, RAP2B, RAPGEF1, RAPGEF2, RAPGEF3, RAPGEF5, RAPGEF6, RAPGEFL1, RAPH1, RARA, RARB, RARG, RARRES2, RARS1, RASA1, RASEF, RASGRP1
10. RASGRP2, RASGRP4, RASIP1, RASL12, RASSF1, RASSF5, RASSF8, RAVER1, RAVER2, RB1, RB1CC1, RBBP4, RBBP5, RBBP6, RBBP7, RBBP8, RBBP9, RBCK1, RBFA, RBFOX1, RBFOX2, RBKS, RBL1, RBL2, RBM10, RBM11, RBM12, RBM14, RBM15, RBM17, RBM19, RBM22, RBM23, RBM25, RBM3, RBM38, RBM39, RBM4, RBM41, RBM42, RBM45, RBM47, RBM48, RBM4B, RBM5, RBM7, RBM8A, RBMS1, RBMS2, RBMX
11. RBMX2, RBMY1A1, RBP1, RBP2, RBP4, RBP5, RBP7, RBPJ, RBPMS, RBPMS2, RBSN, RBX1, RC3H1, RC3H2, RCAN1, RCC1, RCC1L, RCC2, RCCD1, RCHY1, RCL1, RCOR1, RCOR3, RCVRN, RD3, RECK, RECQL, RECQL4, RECQL5, REG1A, REG3A, REG4, RELA, RELB, RELN, REM1, REM2, REN, REP15, REPS2, RERE, RERG, REST, RET, RETREG1, RETREG2, REV1, REV3L, REXO2, RFC1
12. RFC2, RFC3, RFC4, RFC5, RFFL, RFK, RFPL4A, RFWD3, RFX1, RFX5, RFX7, RFXANK, RFXAP, RGL1, RGL2, RGMA, RGMB, RGN, RGS1, RGS10, RGS12, RGS14, RGS16, RGS17, RGS18, RGS19, RGS2, RGS3, RGS5, RGS6, RGS7, RGS8, RHAG, RHBDD1, RHBDF2, RHCE, RHCG, RHEB, RHEBL1, RHNO1, RHO, RHOA, RHOB, RHOC, RHOD, RHOG, RHOQ, RHOT1, RHOT2, RHOU
13. RHPN2, RIBC1, RIBC2, RICTOR, RIDA, RIGI, RILP, RILPL2, RIMBP2, RIMBP3, RIMS1, RIMS2, RIN3, RIOK1, RIOK2, RIOK3, RIOX1, RIOX2, RIPK1, RIPK2, RIPK3, RIT1, RITA1, RLBP1, RLIM, RLN2, RLN3, RMDN3, RMI1, RMI2, RMND5A, RNASE1, RNASE2, RNASE3, RNASE4, RNASE6, RNASE7, RNASEH1, RNASEH2A, RNASEH2B, RNASEH2C, RNASEK, RNASEL, RNASET2, RND1, RND3, RNF111, RNF113A, RNF113B, RNF123
14. RNF125, RNF126, RNF128, RNF13, RNF135, RNF141, RNF144A, RNF146, RNF168, RNF169, RNF17, RNF187, RNF2, RNF20, RNF213, RNF216, RNF24, RNF25, RNF31, RNF38, RNF4, RNF40, RNF41, RNF43, RNF7, RNF8, RNGTT, RNH1, RNLS, RNMT, RNPC3, RNPS1, ROBO1, ROBO2, ROBO3, ROCK1, ROCK2, ROGDI, ROM1, ROPN1L, ROR1, ROR2, RORA, RORC, ROS1, RP2, RPA1, RPA2, RPA3, RPAP2
15. RPAP3, RPE, RPF1, RPF2, RPGR, RPGRIP1, RPGRIP1L, RPL10, RPL10A, RPL10L, RPL11, RPL12, RPL13, RPL13A, RPL14, RPL15, RPL17, RPL18, RPL18A, RPL19, RPL21, RPL22, RPL23, RPL23A, RPL24, RPL26, RPL27, RPL27A, RPL28, RPL29, RPL3, RPL30, RPL31, RPL32, RPL34, RPL35, RPL35A, RPL36, RPL36A, RPL37, RPL37A, RPL38, RPL39, RPL4, RPL41, RPL5, RPL6, RPL7, RPL7A, RPL7L1
16. RPL8, RPL9P8, RPLP0, RPLP1, RPLP2, RPN1, RPN2, RPP14, RPP21, RPP25, RPP30, RPP38, RPP40, RPRD1A, RPRD1B, RPRD2, RPS10, RPS11, RPS12, RPS13, RPS14, RPS15, RPS15A, RPS16, RPS17, RPS18, RPS19, RPS19BP1, RPS2, RPS20, RPS21, RPS23, RPS24, RPS25, RPS26, RPS27, RPS27A, RPS28, RPS29, RPS3, RPS3A, RPS4X, RPS4Y1, RPS5, RPS6, RPS6KA1, RPS6KA3, RPS6KA5, RPS6KA6, RPS6KB1
17. RPS7, RPS8, RPS9, RPSA, RPTOR, RPUSD1, RPUSD4, RRAD, RRAGA, RRAGC, RRAGD, RRAS, RRAS2, RRM1, RRM2, RRM2B, RRN3, RRP1, RRP12, RRP15, RRP1B, RRP7A, RRP8, RRP9, RRS1, RS1, RSL1D1, RSL24D1, RSPH1, RSPH14, RSPH3, RSPH4A, RSPH9, RSPO1, RSPO2, RSU1, RTCB, RTEL1, RTF1, RTN3, RTN4, RTN4IP1, RTN4R, RTRAF, RUBCN, RUFY1, RUNX1, RUNX1T1, RUNX2, RUNX3
18. RUSC1, RUSC2, RUVBL1, RUVBL2, RWDD1, RWDD2A, RWDD2B, RWDD3, RXFP1, RXFP2, RXFP4, RXRA, RXRB, RXRG, RYBP, RYK, RYR1, RYR2, RYR3, S100A1, S100A10, S100A11, S100A12, S100A13, S100A14, S100A16, S100A2, S100A3, S100A4, S100A5, S100A6, S100A7, S100A7A, S100A8, S100A9, S100B, S100P, S100Z, S1PR1, S1PR2, S1PR3, S1PR4, S1PR5, SAA1, SACS, SAE1, SAGE1, SALL3, SALL4, SAMD1
19. SAMD4A, SAMD8, SAMD9, SAMHD1, SAMM50, SAMSN1, SAP18, SAP30, SAP30L, SAR1A, SAR1B, SARAF, SARM1, SARNP, SARS1, SARS2, SART1, SART3, SASH1, SASS6, SAT1, SAT2, SATB1, SATB2, SAV1, SBDS, SCAF4, SCAF8, SCAP, SCAPER, SCARA5, SCARB2, SCARF1, SCD, SCGB1A1, SCGN, SCIN, SCLY, SCMH1, SCML2, SCN10A, SCN1A, SCN1B, SCN2A, SCN2B, SCN3A, SCN3B, SCN4A, SCN4B, SCN5A
20. SCN7A, SCN8A, SCN9A, SCNM1, SCNN1A, SCNN1B, SCNN1D, SCNN1G, SCO1, SCO2, SCOC, SCP2, SCRIB, SCT, SCTR, SDAD1, SDC1, SDC2, SDC4, SDCBP, SDE2, SDHA, SDHAF2, SDHAF4, SDHB, SDHC, SDHD, SDK2, SDR39U1, SDS, SDSL, SEC11A, SEC11C, SEC13, SEC14L2, SEC14L3, SEC14L4, SEC22B, SEC23A, SEC24A, SEC24B, SEC24C, SEC24D, SEC31A, SEC61A1, SEC61B, SEC61G, SEC62, SECISBP2, SEH1L
21. SEL1L, SELE, SELENOK, SELENOS, SELL, SELP, SELPLG, SEM1, SEMA4C, SEMA4D, SEMA5A, SEMA6A, SEMA7A, SEMG1, SENP1, SENP2, SENP7, SENP8, SEPHS1, SEPSECS, SEPTIN1, SEPTIN11, SEPTIN12, SEPTIN14, SEPTIN2, SEPTIN3, SEPTIN4, SEPTIN5, SEPTIN6, SEPTIN7, SEPTIN8, SEPTIN9, SERBP1, SERINC3, SERPINA1, SERPINA10, SERPINA12, SERPINA3, SERPINA4, SERPINA5, SERPINA6, SERPINA7, SERPINB1, SERPINB2, SERPINB3, SERPINB5, SERPINB9, SERPINC1, SERPIND1, SERPINE1
22. SERPINE2, SERPINF1, SERPING1, SERPINI1, SESN2, SET, SETD1A, SETD1B, SETD2, SETD3, SETD6, SETD7, SETDB1, SETDB2, SETMAR, SEZ6L, SF1, SF3A1, SF3A2, SF3A3, SF3B1, SF3B2, SF3B3, SF3B4, SF3B5, SF3B6, SFI1, SFMBT2, SFN, SFPQ, SFSWAP, SFTPB, SFTPC, SFTPD, SGF29, SGIP1, SGK1, SGK3, SGO1, SGPL1, SGSH, SGTA, SH2B1, SH2B2, SH2D1A, SH2D1B, SH2D3C, SH3BGRL, SH3BGRL2, SH3BGRL3
23. SH3BP1, SH3BP2, SH3BP5, SH3GL2, SH3GL3, SH3GLB1, SH3KBP1, SH3PXD2A, SH3RF1, SH3YL1, SHANK1, SHANK2, SHANK3, SHARPIN, SHBG, SHC1, SHH, SHKBP1, SHLD2, SHLD3, SHMT1, SHMT2, SHOC2, SHPRH, SHQ1, SHROOM2, SHROOM3, SHROOM4, SI, SIAH1, SIAH2, SIDT1, SIDT2, SIGLEC15, SIGLEC5, SIGLEC7, SIGLEC8, SIGMAR1, SIK3, SIKE1, SIL1, SIMC1, SIN3B, SIRPA, SIRPB1, SIRPG, SIRT1, SIRT2, SIRT3, SIRT5
24. SIRT6, SIRT7, SIX1, SKA1, SKA2, SKA3, SKAP1, SKAP2, SKI, SKIC2, SKIC3, SKIC8, SKIL, SKP1, SKP2, SLA, SLA2, SLAIN2, SLAMF1, SLAMF6, SLBP, SLC10A1, SLC11A1, SLC11A2, SLC12A2, SLC12A3, SLC12A4, SLC12A5, SLC12A6, SLC12A7, SLC13A1, SLC13A2, SLC13A3, SLC13A5, SLC14A1, SLC14A2, SLC15A1, SLC15A2, SLC15A3, SLC15A4, SLC16A1, SLC16A7, SLC17A5, SLC18A1, SLC18A2, SLC18A3, SLC19A1, SLC19A2, SLC19A3, SLC1A1
25. SLC1A2, SLC1A3, SLC1A4, SLC1A5, SLC22A1, SLC22A11, SLC22A12, SLC22A2, SLC22A3, SLC23A1, SLC25A12, SLC25A13, SLC25A24, SLC25A46, SLC26A2, SLC26A3, SLC26A5, SLC26A6, SLC26A9, SLC28A3, SLC29A1, SLC2A1, SLC2A3, SLC2A4, SLC2A4RG, SLC2A7, SLC2A9, SLC30A1, SLC30A3, SLC30A7, SLC30A8, SLC30A9, SLC31A1, SLC38A9, SLC39A5, SLC39A7, SLC3A1, SLC3A2, SLC40A1, SLC44A1, SLC4A1, SLC4A11, SLC4A1AP, SLC4A2, SLC4A3, SLC4A4, SLC4A8, SLC52A2, SLC5A1, SLC5A2
26. SLC5A7, SLC5A8, SLC6A1, SLC6A19, SLC6A2, SLC6A20, SLC6A3, SLC6A4, SLC6A6, SLC6A9, SLC7A10, SLC7A11, SLC7A5, SLC7A7, SLC7A8, SLC7A9, SLC8A1, SLC9A1, SLC9A3, SLC9B2, SLCO1B1, SLCO1B3, SLCO2A1, SLF1, SLF2, SLFN11, SLFN12, SLFN5, SLIRP, SLIT2, SLITRK1, SLK, SLMAP, SLN, SLPI, SLU7, SLURP1, SLURP2, SLX4, SLX9, SMAD1, SMAD2, SMAD3, SMAD4, SMAD5, SMAD7, SMAD9, SMAP1, SMAP2, SMARCA2
27. SMARCA4, SMARCA5, SMARCAD1, SMARCAL1, SMARCB1, SMARCC1, SMARCC2, SMARCD1, SMARCE1, SMC1A, SMC2, SMC3, SMC4, SMCHD1, SMCR8, SMDT1, SMG1, SMG5, SMG6, SMG7, SMG8, SMG9, SMN1, SMNDC1, SMO, SMOX, SMPD1, SMPD2, SMPD3, SMPDL3A, SMS, SMTN, SMU1, SMURF1, SMURF2, SMYD2, SMYD3, SNAI1, SNAP23, SNAP25, SNAP29, SNAPC1, SNAPC3, SNAPC4, SNAPC5, SNCA, SNCAIP, SND1, SNF8, SNIP1
28. SNN, SNRK, SNRNP200, SNRNP25, SNRNP27, SNRNP35, SNRNP40, SNRNP48, SNRNP70, SNRPA, SNRPA1, SNRPB, SNRPB2, SNRPC, SNRPD1, SNRPD2, SNRPD3, SNRPE, SNRPF, SNRPG, SNRPN, SNTB1, SNTB2, SNTG1, SNTG2, SNU13, SNUPN, SNW1, SNX1, SNX10, SNX11, SNX12, SNX13, SNX14, SNX15, SNX16, SNX17, SNX22, SNX24, SNX25, SNX27, SNX3, SNX32, SNX33, SNX5, SNX7, SNX9, SOAT1, SOAT2, SOCS2
29. SOCS4, SOCS6, SOD1, SOD2, SOD3, SON, SORBS1, SORBS2, SORBS3, SORCS2, SORD, SORL1, SORT1, SOS1, SOS2, SOST, SOX11, SOX17, SOX2, SOX30, SOX9, SP1, SP100, SP140, SPA17, SPACA6, SPACA9, SPAG1, SPAG7, SPAG8, SPAG9, SPAM1, SPARC, SPARCL1, SPART, SPAST, SPATA2, SPC24, SPC25, SPCS1, SPCS2, SPCS3, SPDEF, SPDL1, SPDYA, SPEF1, SPEG, SPEN, SPG7, SPHK1
30. SPI1, SPIN1, SPIN2B, SPIN3, SPIN4, SPINDOC, SPINK1, SPINK2, SPINK5, SPINK6, SPINK7, SPINT1, SPINT2, SPIRE1, SPIRE2, SPNS1, SPNS2, SPON1, SPON2, SPOP, SPOUT1, SPP1, SPR, SPRED1, SPRED2, SPRING1, SPRTN, SPRY2, SPRY4, SPRYD3, SPRYD7, SPSB1, SPSB2, SPSB3, SPSB4, SPTA1, SPTAN1, SPTB, SPTBN1, SPTBN2, SPTLC1, SPTLC2, SPTSSA, SPTY2D1, SPX, SQLE, SQOR, SQSTM1, SRA1, SRC
31. SRCAP, SRD5A2, SREBF1, SREBF2, SRF, SRGAP2, SRI, SRM, SRP14, SRP19, SRP54, SRP68, SRP72, SRP9, SRPK1, SRPK2, SRPRA, SRPRB, SRR, SRRM1, SRRM2, SRRT, SRSF1, SRSF2, SRSF3, SRSF7, SRSF8, SRXN1, SRY, SS18, SSB, SSBP1, SSBP2, SSBP4, SSH2, SSR1, SSR2, SSR3, SSR4, SSRP1, SST, SSTR1, SSTR2, SSTR3, SSTR4, SSTR5, SSU72, SSX1, SSX2, ST14
32. ST18, ST6GAL1, ST6GALNAC2, ST8SIA3, ST8SIA4, STAB2, STAC, STAC2, STAC3, STAG1, STAG2, STAM, STAM2, STAMBP, STAMBPL1, STAP1, STAP2, STAR, STARD10, STARD13, STARD3, STARD4, STARD5, STARD6, STAT1, STAT2, STAT3, STAT5A, STAT5B, STAT6, STAU1, STBD1, STC2, STEAP1, STEAP2, STEAP3, STEAP4, STEEP1, STIL, STIM1, STIM2, STING1, STIP1, STK10, STK11, STK16, STK17A, STK17B, STK24, STK25
33. STK26, STK3, STK32A, STK33, STK38, STK38L, STK39, STK4, STK40, STMN4, STN1, STOM, STON2, STRADA, STRBP, STRIP1, STRIT1, STRN3, STS, STT3A, STT3B, STUB1, STX10, STX12, STX16, STX17, STX5, STX6, STXBP1, STXBP2, STXBP4, STYX, SUB1, SUCLA2, SUCLG1, SUCLG2, SUCNR1, SUFU, SUGCT, SUGP1, SUGP2, SUGT1, SULT1A1, SULT1A2, SULT1A3, SULT1B1, SULT1C2, SULT1C3, SULT1C4, SULT1E1
34. SULT2A1, SULT2B1, SULT4A1, SUMF1, SUMF2, SUMO1, SUMO1P1, SUMO2, SUMO3, SUN1, SUN2, SUOX, SUPT16H, SUPT20H, SUPT3H, SUPT4H1, SUPT5H, SUPT6H, SUPT7L, SUPV3L1, SURF6, SUV39H1, SUV39H2, SUZ12, SV2A, SV2B, SV2C, SVBP, SVIL, SWAP70, SYAP1, SYCE2, SYCE3, SYCP1, SYCP3, SYF2, SYK, SYMPK, SYN3, SYNCRIP, SYNE1, SYNE2, SYNE3, SYNE4, SYNGR1, SYNJ1, SYNJ2, SYNJ2BP, SYNM, SYNRG
35. SYT1, SYT13, SYT17, SYT2, SYT4, SYT5, SYT7, SYTL2, SYTL4, SYVN1, TAAR1, TAB1, TAB2, TAC1, TAC3, TAC4, TACC3, TACR1, TACR2, TACR3, TACSTD2, TADA1, TADA2A, TAF1, TAF10, TAF11, TAF12, TAF13, TAF15, TAF1L, TAF2, TAF3, TAF4, TAF5, TAF5L, TAF6, TAF6L, TAF7, TAF8, TAF9, TAF9B, TAGLN2, TAL1, TALDO1, TAMALIN, TANGO2, TANK, TAOK3, TAP1, TAP2
36. TAPBP, TAPBPL, TARBP1, TARBP2, TARDBP, TARS1, TAS2R14, TAS2R46, TASL, TASOR, TASP1, TAT, TATDN1, TATDN3, TAX1BP1, TAX1BP3, TBC1D1, TBC1D14, TBC1D2, TBC1D20, TBC1D22A, TBC1D22B, TBC1D23, TBC1D4, TBC1D5, TBC1D7, TBCA, TBCC, TBCE, TBK1, TBL1X, TBL1XR1, TBL3, TBP, TBRG1, TBX1, TBX3, TBX5, TBXA2R, TBXT, TCAIM, TCAP, TCEA1, TCEA2, TCERG1, TCF12, TCF3, TCF4, TCF7L2, TCL1A
37. TCN1, TCN2, TCP1, TCTE1, TDG, TDO2, TDP1, TDP2, TDRD1, TDRD3, TDRD5, TDRD7, TDRKH, TEAD1, TEAD2, TEAD3, TEAD4, TEC, TECPR1, TECR, TEF, TEFM, TEK, TEKT1, TEKT2, TEKT3, TEKT4, TELO2, TEN1, TENM2, TENM4, TENT5A, TENT5C, TEPSIN, TERB1, TERB2, TERF1, TERF2, TERF2IP, TERT, TES, TET1, TET2, TET3, TEX10, TEX101, TEX12, TEX14, TEX264, TF
38. TFAM, TFAP2A, TFAP2B, TFB1M, TFB2M, TFDP1, TFDP2, TFE3, TFEB, TFF1, TFF3, TFG, TFIP11, TFPI, TFPI2, TFRC, TG, TGFA, TGFB1, TGFB2, TGFB3, TGFBI, TGFBR1, TGFBR2, TGFBR3, TGIF1, TGIF2LX, TGM1, TGM2, TGM3, TGOLN2, TGS1, TH, THADA, THAP1, THAP11, THAP2, THAP4, THBD, THBS1, THBS2, THEM4, THEM5, THG1L, THOC1, THOC2, THOC3, THOC5, THOC6, THOC7
39. THOP1, THPO, THRA, THRB, THSD7A, THTPA, THUMPD1, THYN1, TIA1, TIAL1, TIAM1, TICAM1, TICAM2, TIE1, TIFA, TIGAR, TIGIT, TIMD4, TIMELESS, TIMM10, TIMM10B, TIMM22, TIMM29, TIMM44, TIMM9, TIMP1, TIMP2, TIMP3, TINCR, TINF2, TIPIN, TIPRL, TIRAP, TJP1, TJP2, TJP3, TK1, TKT, TLE1, TLE6, TLK2, TLL1, TLN1, TLN2, TLNRD1, TLR1, TLR10, TLR2, TLR3, TLR4
40. TLR5, TLR6, TLR7, TLR8, TLR9, TLX2, TMA16, TMC1, TMCO1, TMED1, TMED2, TMED9, TMEM106B, TMEM120A, TMEM120B, TMEM141, TMEM147, TMEM14A, TMEM14C, TMEM175, TMEM258, TMEM30A, TMEM30B, TMEM35A, TMEM45A, TMEM63A, TMEM63B, TMEM67, TMEM87A, TMEM95, TMIGD1, TMOD1, TMPO, TMPRSS11E, TMPRSS15, TMPRSS2, TMSB4X, TMX1, TMX2, TNC, TNF, TNFAIP3, TNFAIP6, TNFAIP8L2, TNFAIP8L3, TNFRSF10A, TNFRSF10B, TNFRSF11A, TNFRSF11B, TNFRSF12A
41. TNFRSF13B, TNFRSF13C, TNFRSF14, TNFRSF17, TNFRSF18, TNFRSF1A, TNFRSF1B, TNFRSF21, TNFRSF25, TNFRSF4, TNFRSF6B, TNFRSF8, TNFRSF9, TNFSF10, TNFSF11, TNFSF12, TNFSF13, TNFSF13B, TNFSF14, TNFSF15, TNFSF18, TNFSF4, TNFSF9, TNIK, TNIP1, TNIP2, TNK1, TNK2, TNKS, TNKS2, TNNC1, TNNC2, TNNI2, TNNI3, TNNI3K, TNNT2, TNPO1, TNPO3, TNR, TNRC18, TNRC6A, TNRC6C, TNS2, TNXB, TOB1, TOE1, TOLLIP, TOM1, TOM1L1, TOMM20
42. TOMM22, TOMM40, TOMM5, TOMM6, TOMM7, TOMM70, TONSL, TOP1, TOP2A, TOP2B, TOP3A, TOP3B, TOPBP1, TOR1A, TOR1AIP1, TOR1AIP2, TP53, TP53BP1, TP53BP2, TP53I3, TP53INP2, TP53RK, TP63, TP73, TPBG, TPCN2, TPH1, TPH2, TPI1, TPK1, TPM1, TPM3, TPMT, TPP1, TPPP3, TPR, TPRKB, TPRN, TPSAB1, TPSB2, TPST1, TPST2, TPT1, TPX2, TRA, TRA2B, TRAC, TRADD, TRAF1, TRAF2
43. TRAF3, TRAF3IP1, TRAF4, TRAF5, TRAF6, TRAF7, TRAFD1, TRAIP, TRAP1, TRAPPC3, TRAPPC4, TRAPPC6A, TRAPPC6B, TRAV10, TRAV12-2, TRAV12-3, TRAV20, TRAV21, TRAV22, TRAV24, TRAV26-1, TRAV27, TRAV29DV5, TRAV30, TRAV4, TRB, TRBC1, TRBC2, TRBJ1-2, TRBJ2-3, TRBV11-2, TRBV12-4, TRBV14, TRBV19, TRBV28, TRBV5-1, TRBV6-5, TRBV7-9, TRBV9, TRDC, TRDMT1, TRDV1, TRDV2, TRDV3, TREM1, TREM2, TREML1, TREX1, TREX2, TRGC1
44. TRGC2, TRGV4, TRGV5, TRGV8, TRGV9, TRHR, TRIAP1, TRIB1, TRIB2, TRIM10, TRIM11, TRIM14, TRIM15, TRIM16, TRIM16L, TRIM2, TRIM21, TRIM23, TRIM24, TRIM25, TRIM28, TRIM29, TRIM3, TRIM31, TRIM32, TRIM33, TRIM34, TRIM36, TRIM37, TRIM39, TRIM41, TRIM45, TRIM5, TRIM54, TRIM56, TRIM58, TRIM63, TRIM65, TRIM66, TRIM67, TRIM69, TRIM7, TRIM71, TRIM72, TRIM9, TRIO, TRIP10, TRIP12, TRIP13, TRIP4
45. TRIP6, TRMT1, TRMT10A, TRMT10C, TRMT112, TRMT2A, TRMT6, TRMT61A, TRMT61B, TRNAU1AP, TRNT1, TRPA1, TRPC1, TRPC3, TRPC4, TRPC5, TRPC6, TRPM2, TRPM4, TRPM8, TRPT1, TRPV1, TRPV2, TRPV3, TRPV4, TRPV5, TRPV6, TRRAP, TRUB1, TSC1, TSC2, TSEN15, TSEN2, TSEN34, TSEN54, TSFM, TSG101, TSHB, TSHR, TSHZ3, TSLP, TSN, TSNAX, TSPAN15, TSR1, TSSC4, TST, TSTD1, TTBK1, TTBK2
46. TTC21B, TTC29, TTC4, TTC5, TTC7B, TTI1, TTI2, TTK, TTL, TTLL4, TTLL7, TTN, TTPA, TTR, TTYH1, TTYH2, TTYH3, TUB, TUBA1A, TUBA1B, TUBB, TUBB2A, TUBB2B, TUBB3, TUBB4B, TUBG1, TUBGCP2, TUBGCP3, TUBGCP4, TUBGCP5, TUBGCP6, TUFM, TULP1, TULP3, TUSC3, TUT1, TUT4, TUT7, TWF1, TWF2, TWIST1, TWNK, TWSG1, TXK, TXN, TXN2, TXNDC12, TXNDC17, TXNDC5, TXNIP
47. TXNL1, TXNL4A, TXNL4B, TXNRD1, TXNRD3, TYK2, TYMP, TYMS, TYR, TYRO3, TYROBP, TYRP1, TYW5, U2AF1, U2AF2, UAP1, UAP1L1, UBA1, UBA2, UBA3, UBA5, UBA52, UBA6, UBA7, UBAC1, UBALD2, UBAP1, UBASH3A, UBASH3B, UBB, UBC, UBD, UBE2A, UBE2B, UBE2C, UBE2D1, UBE2D2, UBE2D3, UBE2E1, UBE2E2, UBE2F, UBE2G1, UBE2G2, UBE2H, UBE2I, UBE2J2, UBE2K, UBE2L3, UBE2L6, UBE2M
48. UBE2N, UBE2O, UBE2Q1, UBE2Q2, UBE2R2, UBE2S, UBE2T, UBE2U, UBE2V1, UBE2V2, UBE2W, UBE2Z, UBE3A, UBE3C, UBE4A, UBE4B, UBL3, UBL4A, UBL5, UBL7, UBLCP1, UBN1, UBQLN1, UBQLN2, UBQLN3, UBR1, UBR2, UBR4, UBR5, UBTD2, UBTF, UBXN2B, UBXN4, UBXN6, UBXN7, UCHL1, UCHL3, UCHL5, UCK1, UCK2, UCN, UCN2, UCN3, UCP1, UEVLD, UFC1, UFD1, UFL1, UFM1, UGDH
49. UGP2, UGT2B10, UGT2B15, UGT2B17, UGT2B7, UHRF1, UHRF2, UIMC1, ULBP2, ULBP3, ULK1, ULK2, ULK3, ULK4, UMOD, UMPS, UNC119, UNC119B, UNC45A, UNC5A, UNC79, UNC80, UNC93B1, UNG, UPB1, UPF1, UPF2, UPF3A, UPF3B, UPP1, UPP2, UQCR10, UQCR11, UQCRB, UQCRC1, UQCRC2, UQCRFS1, UQCRH, UQCRQ, UROD, USB1, USF1, USF2, USH1C, USH1G, USO1, USP1, USP10, USP11, USP12
50. USP13, USP14, USP15, USP16, USP19, USP2, USP20, USP21, USP25, USP28, USP30, USP33, USP34, USP35, USP36, USP37, USP38, USP39, USP4, USP46, USP5, USP54, USP7, USP8, USP9X, USPL1, UTP11, UTP14A, UTP15, UTP18, UTP20, UTP3, UTP4, UTP6, UTRN, UTS2, UTS2R, UTY, UVRAG, UVSSA, UXS1, VAC14, VAMP2, VAMP7, VAMP8, VANGL1, VANGL2, VAPA, VAPB, VASH1
51. VASH2, VASP, VAT1, VAT1L, VAV1, VAV2, VAV3, VBP1, VCAM1, VCL, VCP, VCPIP1, VCPKMT, VDAC1, VDAC2, VDR, VEGFA, VEGFB, VEGFC, VEGFD, VGF, VGLL4, VHL, VIL1, VIM, VIP, VIPR1, VIPR2, VIRMA, VKORC1, VLDLR, VNN1, VPREB1, VPS16, VPS25, VPS26A, VPS26C, VPS28, VPS29, VPS33A, VPS35, VPS35L, VPS36, VPS37A, VPS37B, VPS39, VPS4A, VPS4B, VPS51, VPS72
52. VRK1, VRK2, VRK3, VSIG4, VSIR, VTA1, VTCN1, VTI1B, VTN, VWF, WAPL, WARS1, WARS2, WAS, WASF1, WASF2, WASHC2A, WASL, WBP1, WBP11, WBP4, WDFY3, WDHD1, WDPCP, WDR11, WDR12, WDR18, WDR19, WDR20, WDR24, WDR26, WDR3, WDR33, WDR35, WDR36, WDR4, WDR41, WDR43, WDR45, WDR45B, WDR46, WDR48, WDR5, WDR55, WDR59, WDR70, WDR73, WDR74, WDR75, WDR77
53. WDR91, WDTC1, WEE1, WEE2, WFIKKN1, WHAMM, WHR1, WHRN, WIF1, WIPF1, WIPI2, WIZ, WLS, WNK1, WNK2, WNK3, WNK4, WNT3, WNT3A, WNT7A, WNT8A, WRAP53, WRN, WRNIP1, WT1, WTAP, WWC1, WWOX, WWP1, WWP2, WWTR1, XAB2, XAF1, XBP1, XCL1, XCR1, XDH, XIAP, XIRP2, XKR8, XPA, XPC, XPNPEP1, XPNPEP3, XPO1, XPO5, XPR1, XRCC1, XRCC2, XRCC4
54. XRCC5, XRCC6, XYLB, XYLT1, YAF2, YAP1, YARS1, YARS2, YBX1, YBX2, YEATS2, YEATS4, YES1, YJU2, YKT6, YOD1, YPEL5, YTHDC1, YTHDC2, YTHDF1, YTHDF2, YTHDF3, YWHAB, YWHAE, YWHAG, YWHAH, YWHAQ, YWHAZ, YY1, ZAP70, ZBED1, ZBED2, ZBP1, ZBTB10, ZBTB16, ZBTB17, ZBTB18, ZBTB21, ZBTB32, ZBTB33, ZBTB38, ZBTB43, ZBTB48, ZBTB5, ZBTB7A, ZBTB9, ZC3H12A, ZC3H12B, ZC3H13, ZC3H4
55. ZC3H7A, ZC3HAV1, ZCCHC17, ZCCHC4, ZCCHC8, ZCRB1, ZCWPW1, ZCWPW2, ZDHHC17, ZDHHC20, ZDHHC9, ZEB1, ZEB2, ZER1, ZFAND1, ZFAND2B, ZFAND3, ZFAND5, ZFAT, ZFHX3, ZFP28, ZFP36, ZFP36L1, ZFP36L2, ZFP64, ZFP91, ZFPM1, ZFY, ZFYVE16, ZFYVE21, ZFYVE27, ZFYVE28, ZFYVE9, ZG16, ZG16B, ZGPAT, ZHX1, ZHX2, ZHX3, ZIC3, ZKSCAN5, ZMAT2, ZMAT5, ZMIZ1, ZMPSTE24, ZMYM5, ZMYND10, ZMYND11, ZMYND12, ZMYND8
56. ZNF174, ZNF217, ZNF224, ZNF24, ZNF268, ZNF292, ZNF32, ZNF346, ZNF347, ZNF410, ZNF423, ZNF451, ZNF462, ZNF473, ZNF483, ZNF484, ZNF512, ZNF512B, ZNF524, ZNF568, ZNF593, ZNF609, ZNF622, ZNF638, ZNF655, ZNF692, ZNF711, ZNF750, ZNF827, ZNF831, ZNF93, ZNHIT1, ZNHIT2, ZNHIT3, ZNRD2, ZNRF1, ZNRF3, ZP2, ZRANB1, ZRANB2, ZRANB3, ZSCAN16, ZSWIM2, ZUP1, ZW10, ZWILCH, ZWINT, ZYG11B, ZZZ3